MNXR106426: S-adenosyl-L-homocysteine aminohydrolase

Reaction: S-adenosyl-L-homocysteine + H(+) + H2O = S-inosyl-L-homocysteine + NH4(+)
Mass and charge balanced.
Compounds:
- S-adenosyl-L-homocysteine (MNXM1102167; chebi:57856), C14H20N6O5S, charge 0, SMILES NC1=NC=NC2=C1N=CN2[C@@H]1O[C@H](CSCC[C@H]([NH3+])C(=O)[O-])[C@@H](O)[C@H]1O
- H(+) (MNXM1; mnx:PROTON), H, charge 1, SMILES [H+]
- H2O (WATER; mnx:WATER), H2O, charge 0, SMILES [H]O[H]
- S-inosyl-L-homocysteine (MNXM4817; chebi:57985), C14H19N5O6S, charge 0, SMILES [NH3+][C@@H](CCSC[C@H]1O[C@@H](N2C=NC3=C2N=CN=C3O)[C@H](O)[C@@H]1O)C(=O)[O-]
- NH4(+) (MNXM729302; chebi:28938), H4N, charge 1, SMILES [H][N+]([H])([H])[H]
EC numbers: 3.5.4.28 (S-adenosylhomocysteine deaminase)

The same reaction in each source database:
- KEGG R00193 (S-adenosyl-L-homocysteine aminohydrolase): S-Adenosyl-L-homocysteine + H2O <=> S-Inosyl-L-homocysteine + Ammonia
- MetaCyc S-ADENOSYLHOMOCYSTEINE-DEAMINASE-RXN: S-adenosyl-L-homocysteine + H2O + H+ => ammonium + S-inosyl-L-homocysteine
- Rhea 20716: S-adenosyl-L-homocysteine + H2O + H(+) = S-inosyl-L-homocysteine + NH4(+)
- SABIO-RK 739: H2O + S-Adenosyl-L-homocysteine = NH3 + S-Inosyl-L-homocysteine
- ModelSEED rxn00142 (S-Adenosyl-L-homocysteine aminohydrolase; R00193; S-adenosyl-L-homocysteine aminohydrolase; S-adenosylhomocysteine deaminase; adenosylhomocysteine deaminase): H2O + S-Adenosyl-homocysteine + H+ = NH3 + S-Inosyl-L-homocysteine
- ModelSEED rxn40909: H2O + S-Adenosyl-homocysteine + H+ = S-Inosyl-L-homocysteine + NH4+
